Candidate Homo sapiens genes, from OCR of the figure and alias matching: HDAC2, CCND1, CDK4

Caption: Schematic representation of the signal pathwayIFN-γ contributed to the stability of HDAC2 by increasing the expression and translocation of c-Abl, thus upregulating CDK4 and cyclin D1 and downregulating the expression of p21, thereby accelerating the cell cycle and promoting cell proliferation in malignant BMECs
Paper: Interferon-γ regulates cell malignant growth via the c-Abl/HDAC2 signaling pathway in mammary epithelial cells . Wen-bo Ren, et al. J Zhejiang Univ Sci B. 2019 Jan;20(1):39-48. PMC6331329, Fig. 5
Pathway figure: InterferonG regulates cell malignant growth via the c-Abl/HDAC2 signaling pathway in mammary epithelial cells
